# agonist
Organism: Homo sapiens
Source: CellChatDB complex, role

Members (8):
- FST, GPC4, PORCN, RSPO1, RSPO2, RSPO3, RSPO4, THBS1